MICOS mitochondrial contact site and cristae organizing system complex, MIC10C variant
Organism: Drosophila melanogaster
Complex Portal accession: CPX-25735
Also called: MICOS complex, MIC10C variant

Required to maintain the folding of the mitochondrial inner membrane into cristae, crista junctions, inner membrane architecture, and the formation of contact sites to the outer mitochondrial membrane.

Gene Ontology: mitochondrial inner membrane (GO:0005743); cristae formation (GO:0042407); mitochondrial crista junction (GO:0044284); MICOS complex (GO:0061617)

Components:
Mitofilin (MICOS complex subunit Mic60, UniProt P91928)
Chchd3 (UniProt Q9VA18)
Mic26-27 (UniProt Q9VEY5)
QIL1 (MICOS complex subunit MIC13 homolog QIL1, UniProt Q9VVH3)
CG13564 (UniProt Q9W1B2)

Evidence: biological system reconstruction evidence based on inference from background scientific knowledge used in manual assertion (ECO:0005547)
References: PMID 38253420, PMID 32439808, PMID 26477565